TRIM21 (Homo sapiens): relations recorded in Comparative Toxicogenomics Database
This database curates links between chemicals and genes. Its gene-to-gene pairs are inferred by rule, often only because both genes are linked to the same chemical, so the cited papers may not show a direct effect.

TRIM21 is affected by (-)-epigallocatechin 3-gallate [PMID 22079256]; 1,8-cineole [PMID 36331666]; 17beta-estradiol [PMID 21185374]; 2,3,7,8-tetrachlorodibenzodioxine [PMID 20106945, 21632981, 32109520, 34747641]; acetylsalicylic acid [PMID 15928584]; all-trans-retinoic acid [PMID 33167477]; alpha phellandrene [PMID 25075043]; benzo[a]pyrene [PMID 20106945, 21632981, 22316170, 27901495]; berberine [PMID 36822301]; bis(2-ethylhexyl) phthalate [PMID 31163220]; bisphenol A [PMID 31601247]; copper(II) sulfate [PMID 19549813]; detergent [PMID 9833039]; doxorubicin [PMID 25896364, 29803840]; fulvestrant [PMID 31601247]; insecticide [PMID 9833039]; ivermectin [PMID 32959892]; methylarsonous acid [PMID 25177542]; nickel atom [PMID 25583101]; paracetamol [PMID 21420995]; phytoestrogen [PMID 9833039]; potassium chromate [PMID 22079256]; quercetin [PMID 21632981]; silicon dioxide [PMID 25351596]; sunitinib [PMID 31533062].
TRIM21 is affected by temozolomide [PMID 31758290]; valproic acid [PMID 29154799].
TRIM21 is in a complex with IGF2BP3.